SBML model, repository sybila/biodivine-boolean-models: Colitis-associated colon cancer

Publication: PMID 26446703

This model looks at the development of colitis-associated colon cancer in order investigate the mechanism behind inflammation-associated tumorigenesis. Dynamic simulations reveal that P53, MDM2, and AKT may constitute a core network responsible for the malignant transformation of colon epithelial cells in a pro-tumor inflammatory environment. This model can aid in furthering mechanistic studies on colitis-associated colon cancer in addition to identifying novel cancer therapies.

Compartments: extracellular; cytosol

Species
- APC [extracellular]: symbol S_20; fixed. adenomatous polyposis coli UniProt ID: P25054 Gene Name: APC Gene ID: 324 To represent premalignant IECs, APC should be set to "on" since premalignant IECs constantly express APC to supress β-catenin signaling.
- SMAD7 [cytosol]: symbol S_1; initial 0; levels 0-1. SMAD family member 7 Gene Name: SMAD7 UniProt ID: O15105 Gene ID: 4092
- MEK [cytosol]: symbol S_2; initial 0; levels 0-1. mitogen-activated protein kinase kinase 1 / mitogen-activated protein kinase kinase 2 (also known as MEK1 and MEK2) Gene Name: MAP2K1/MAP2K2 UniProt ID: Q02750/P36507 Gene ID: 5604/5605
- IL4 [cytosol]: symbol S_3; initial 0; levels 0-1. interleukin 4 Gene Name: IL4 UniProt ID: P24394 Gene ID: 3565
- CFLIP [cytosol]: symbol S_4; initial 0; levels 0-1. CASP8 and FADD-like apoptosis regulator Gene Name: CFLAR UniProt ID: O15519 Gene ID: 8837
- P21 [cytosol]: symbol S_5; initial 0; levels 0-1. cyclin-dependent kinase inhibitor 1A (p21, Cip1) Gene Name: CDKN1A UniProt ID: P38936 Gene ID: 1026
- MEKK1 [cytosol]: symbol S_6; initial 0; levels 0-1. mitogen-activated protein kinase kinase kinase 1, E3 ubiquitin protein ligase Gene Name: MAP3K1 UniProt ID: Q13233 Gene ID: 4214
- IFNG [cytosol]: symbol S_7; initial 0; levels 0-1. interferon, gamma Gene Name: IFNG UniProt ID: P01579 Gene ID: 3458
- CASP8 [cytosol]: symbol S_8; initial 0; levels 0-1. caspase 8, apoptosis-related cysteine peptidase Gene Name: CASP8 UniProt ID: Q14790 Gene ID: 841
- PI3K [cytosol]: symbol S_9; initial 0; levels 0-1. phosphoinositide-3-kinase, catalytic, alpha polypeptide / phosphoinositide-3-kinase, catalytic, beta polypeptide Gene Name: PIK3CA/PIK3CB UniProt ID: P42336/ P42338 Gene ID: 5290/5291
- TBID [cytosol]: symbol S_10; initial 0; levels 0-1. Truncated BH3 interacting domain death agonist Gene Name: BID UniProt ID: P55957 Gene ID: 637
- NFKB [cytosol]: symbol S_11; initial 0; levels 0-1. nuclear factor of kappa light polypeptide gene enhancer in B-cells 1 (p105) / nuclear factor of kappa light polypeptide gene enhancer in B-cells 2 (p49/p100) / v-rel reticuloendotheliosis viral oncogene homolog A, nuclear factor of kappa light polypeptide gene enhancer in B-cells 3, p65 (avian) UniProt ID: P19838/Q00653/Q04206 Gene ID: 4790/4791/5970 Gene Name: NFKB1/NFKB2/RELA
- GSK3B [cytosol]: symbol S_12; initial 0; levels 0-1. glycogen synthase kinase 3 beta Gene Name: GSK3B UniProt ID: P49841
- FOS [cytosol]: symbol S_13; initial 0; levels 0-1. FBJ murine osteosarcoma viral oncogene homolog Gene Name: FOS UniProt ID: P01100 Gene ID: 2353
- IKK [cytosol]: symbol S_14; initial 0; levels 0-1. conserved helix–loop–helix ubiquitous kinase / inhibitor of kappa light polypeptide gene enhancer in B-cells, kinase beta (also known as IKK-alpha and IKK-beta) Gene Name: CHUK/IKBKB UniProt ID: O15111/ O14920 Gene ID: 1147/3551
- TREG [cytosol]: symbol S_15; initial 0; levels 0-1. regulatory T cells
- FADD  [cytosol]: symbol S_16; initial 0; levels 0-1. Fas (TNFRSF6)-associated via death domain Gene Name: FADD UniProt ID: Q13158 Gene ID: 8772
- COX2 [cytosol]: symbol S_17; initial 0; levels 0-1. prostaglandin-endoperoxide synthase 2 (prostaglandin G/H synthase and cyclooxygenase) Gene Name: PTGS2 UniProt ID: P35354 Gene ID: 5743
- BCL2 [cytosol]: symbol S_18; initial 0; levels 0-1. B-cell CLL/lymphoma 2 Gene Name: BCL2 UniProt ID: P10415 Gene ID: 596
- JNK [cytosol]: symbol S_19; initial 0; levels 0-1. mitogen-activated protein kinase 8 Gene Name: MAPK8 UniProt ID: P45983 Gene ID: 5599
- TNFA [cytosol]: symbol S_21; initial 0; levels 0-1. tumor necrosis factor Gene Name: TNF UniProt ID: P01375 Gene ID: 7124
- CASP9 [cytosol]: symbol S_22; initial 0; levels 0-1. caspase 9, apoptosis-related cysteine peptidase Gene Name: CASP9 UniProt ID: P55211 Gene ID: 842
- DC [cytosol]: symbol S_23; initial 0; levels 0-1. dendritic cells
- MOMP [cytosol]: symbol S_24; initial 0; levels 0-1. mitochondrial outer membrane permeabilization
- SMASE [cytosol]: symbol S_25; initial 0; levels 0-1. sphingomyelin phosphodiesterase 1, acid lysosomal / sphingomyelin phosphodiesterase 2, neutral membrane (neutral sphingomyelinase) / sphingomyelin phosphodiesterase 4, neutral membrane (neutral sphingomyelinase-3) Gene Name: SMPD1/SMPD2/SMPD4 UniProt ID: P17405/ O60906/Q9NXE4 Gene ID: 6609/6610/55627
- CERAMIDE [cytosol]: symbol S_26; initial 0; levels 0-1. ceramide
- RAS [cytosol]: symbol S_27; initial 0; levels 0-1. v-Ki-ras2 Kirsten rat sarcoma viral oncogene homolog / v-Ha-ras Harvey rat sarcoma viral oncogene homolog Gene Name: KRAS/HRAS UniProt ID: P01116/P01112 Gene ID: 3845/3265
- AKT [cytosol]: symbol S_28; initial 0; levels 0-1. v-akt murine thymoma viral oncogene homolog 1 / v-akt murine thymoma viral oncogene homolog 2 Gene ID: 207/208 Gene Name: AKT1/AKT2 UniProt ID: P31749
- RAF [cytosol]: symbol S_29; initial 0; levels 0-1. v-raf-1 murine leukemia viral oncogene homolog 1 Gene Name: RAF1 UniProt ID: P04049 Gene ID: 5894
- GP130 [cytosol]: symbol S_30; initial 0; levels 0-1. interleukin 6 signal transducer (gp130, oncostatin M receptor) Gene Name: IL6ST UniProt ID: P40189 Gene ID: 3572
- CTL [cytosol]: symbol S_31; initial 0; levels 0-1. CD8+ cytotoxtic lymphocyte
- TH2 [cytosol]: symbol S_32; initial 0; levels 0-1. type 2 T helper cells
- JUN [cytosol]: symbol S_33; initial 0; levels 0-1. jun proto-oncogene Gene Name: JUN UniProt ID: P05412 Gene ID: 3725
- BAX [cytosol]: symbol S_34; initial 0; levels 0-1. BCL2-associated X protein Gene Name: BAX UniProt ID: Q07812 Gene ID: 581
- SOCS [cytosol]: symbol S_35; initial 0; levels 0-1. suppressor of cytokine signaling 1 Gene Name: SOCS1 UniProt ID: O15524 Gene ID: 8651
- IAP [cytosol]: symbol S_36; initial 0; levels 0-1. X-linked inhibitor of apoptosis / baculoviral IAP repeat containing 3 / baculoviral IAP repeat containing 2 Gene ID: 331/330/329 Gene Name: XIAP/BIRC3/BIRC2 UniProt ID: P98170/Q13489/Q13490
- STAT3 [cytosol]: symbol S_37; initial 0; levels 0-1. signal transducer and activator of transcription 3 (acute-phase response factor) Gene Name: STAT3 UniProt ID: P40763 Gene ID: 6774
- CYTC [cytosol]: symbol S_38; initial 0; levels 0-1. cytochrome c, somatic Gene Name: CYCS UniProt ID: P99999 Gene ID: 54205
- EP2 [cytosol]: symbol S_39; initial 0; levels 0-1. prostaglandin E receptor 2 (subtype EP2), 53kDa Gene Name: PTGER2 UniProt ID: P43116 Gene ID: 5732
- SMAC [cytosol]: symbol S_40; initial 0; levels 0-1. diablo, IAP-binding mitochondrial protein Gene Name: DIABLO UniProt ID: Q9NR28 Gene ID: 56616
- TH1 [cytosol]: symbol S_41; initial 0; levels 0-1. type 1 T helper cells
- PTEN [cytosol]: symbol S_42; initial 0; levels 0-1. phosphatase and tensin homolog Gene Name: PTEN UniProt ID: P60484 Gene ID: 5728
- CASP3 [cytosol]: symbol S_43; initial 0; levels 0-1. caspase 3, apoptosis-related cysteine peptidase Gene Name: CASP3 UniProt ID: P42574 Gene ID: 836
- IL12 [cytosol]: symbol S_44; initial 0; levels 0-1. interleukin 12A Gene Name: IL12A UniProt ID: P29460 Gene ID: 3592
- ROS [cytosol]: symbol S_45; initial 0; levels 0-1. reactive oxygen species
- IL6 [cytosol]: symbol S_46; initial 0; levels 0-1. interleukin 6 (interferon, beta 2) Gene Name: IL6 UniProt ID: P05231 Gene ID: 3569
- TGFB [cytosol]: symbol S_47; initial 0; levels 0-1. transforming growth factor, beta 1 / transforming growth factor, beta 2 Gene Name: TGFB1/TGFB2 UniProt ID: P01137 Gene ID: 7040/7042
- ASK1 [cytosol]: symbol S_48; initial 0; levels 0-1. apoptosis signal-regulating kinase 1 (also known as mitogen-activated Gene Name: MAP3K5 UniProt ID: Q99683 Gene ID: 4217
- FAS [cytosol]: symbol S_49; initial 0; levels 0-1. Fas (TNF receptor superfamily, member 6) Gene Name: FAS UniProt ID: P25445
- TNFR [cytosol]: symbol S_50; initial 0; levels 0-1. tumor necrosis factor receptor superfamily, member 1A Gene Name: TNFRSF1A UniProt ID: P19438 Gene ID: 7132
- S1P [cytosol]: symbol S_51; initial 0; levels 0-1. Sphingosine-1-phosphate
- MDM2 [cytosol]: symbol S_52; initial 0; levels 0-1. Mdm2, p53 E3 ubiquitin protein ligase homolog (mouse) Gene Name: MDM2 UniProt ID: Q00987 Gene ID: 4193
- ATM [cytosol]: symbol S_53; initial 0; levels 0-1. ataxia telangiectasia mutated Gene Name: ATM UniProt ID: Q13315 Gene ID: 472
- Apoptosis [cytosol]: symbol S_54; initial 0; levels 0-1. This node represents programmed cell death, also known as apoptosis.
- BCATENIN [cytosol]: symbol S_55; initial 0; levels 0-1. beta-catenin Gene Name: CTNNB1 UniProt ID: P35222 Gene ID: 1499
- PP2A [cytosol]: symbol S_56; initial 0; levels 0-1. protein phosphatase 2, catalytic subunit, alpha isoform / protein phosphatase 2, catalytic subunit, beta isozyme Gene Name: PPP2CA/PPP2CB UniProt ID: P67775/ P62714 Gene ID: 5515/5516
- SMAD [cytosol]: symbol S_57; initial 0; levels 0-1. SMAD family member 2/3/4 Gene Name: SMAD2/SMAD3/SMAD4 UniProt ID: Q15796/P84022/Q13485 Gene ID: 4087
- MAC [cytosol]: symbol S_58; initial 0; levels 0-1. macrophages
- P53 [cytosol]: symbol S_59; initial 0; levels 0-1. tumor protein p53 Gene Name: TP53 UniProt ID: P04637 Gene ID: 7157
- IL10 [cytosol]: symbol S_60; initial 0; levels 0-1. interleukin 10 Gene Name: IL10 UniProt ID: P22301 Gene ID: 3586
- Proliferation [cytosol]: symbol S_61; initial 0; levels 0-1. This node represents rapid cellular division.
- ERK [cytosol]: symbol S_62; initial 0; levels 0-1. mitogen-activated protein kinase 1/ mitogen-activated protein kinase 3 (also known as ERK1 and ERK2) Gene Name: MAPK1/MAPK3 UniProt ID: P28482/P27361 ID: 5594/5595
- IKB [cytosol]: symbol S_63; initial 0; levels 0-1. nuclear factor of kappa light polypeptide gene enhancer in B-cells inhibitor, alpha/beta Gene ID: 4792/4793 Gene Name: NFKBIA/NFKBIB UniProt ID: P25963/Q15653
- SPHK1 [cytosol]: symbol S_64; initial 0; levels 0-1. sphingosine kinase 1 Gene Name: SPHK1 UiProt ID: Q9NYA1
- CCL2 [cytosol]: symbol S_65; initial 0; levels 0-1. chemokine (C-C motif) ligand 2 Gene Name: CCL2 UniProt: P13500 Gene ID: 6347
- PGE2 [cytosol]: symbol S_66; initial 0; levels 0-1. prostaglandin E2
- SOD [cytosol]: symbol S_67; initial 0; levels 0-1. superoxide dismutase 1, soluble / superoxide dismutase 2, mitochondrial (also known as Cu/ZN-SOD and Mn-SOD) Gene Name: SOD1/SOD2 UniProt ID: P00441/ P04179 Gene ID: 6647/6648
- JAK [cytosol]: symbol S_68; initial 0; levels 0-1. Janus kinase 2 Gene Name: JAK2 UniProt ID: O60674 Gene ID: 3717
- TGFR [cytosol]: symbol S_69; initial 0; levels 0-1. transforming growth factor, beta receptor II (70/80kDa) Gene Name: TGFBR2 UniProt ID: P37173 Gene ID: 7048
- CYCLIND1 [cytosol]: symbol S_70; initial 0; levels 0-1. cyclin D1 Gene Name: CCND1 UniProt ID: P24385 Gene ID: 595

Logical rules
- SMAD7 [cytosol]: level 1 if S_57 = 1 or S_11 = 1; otherwise 0
   inputs: SMAD [cytosol] (activates), NFKB [cytosol] (activates)
   SMAD activates SMAD7. NFKB activates SMAD7.
- MEK [cytosol]: level 1 if S_45 = 1 or S_29 = 1; otherwise 0
   inputs: ROS [cytosol] (activates), RAF [cytosol] (activates)
   ROS activates MEK. RAS activates MEK.
- IL4 [cytosol]: level 1 if S_32 = 1 or S_23 = 1; otherwise 0
   inputs: DC [cytosol] (activates), TH2 [cytosol] (activates)
   DC activates IL4. TH2 activates IL4.
- CFLIP [cytosol]: level 1 if S_11 = 1; otherwise 0
   inputs: NFKB [cytosol] (activates)
   NFKB activates CFLIP.
- P21 [cytosol]: level 1 if S_57 = 1 and not (S_43 = 1 or S_12 = 1) or S_59 = 1 and not (S_43 = 1 or S_12 = 1); otherwise 0
   inputs: CASP3 [cytosol] (inhibits), GSK3B [cytosol] (inhibits), P53 [cytosol] (activates), SMAD [cytosol] (activates)
   CASP3 inhibits P21. SMAD activates p21. GSK3B inhibits P21. P53 activates P21.
- MEKK1 [cytosol]: level 1 if S_26 = 1 or S_50 = 1 or S_69 = 1; otherwise 0
   inputs: TNFR [cytosol] (activates), TGFR [cytosol] (activates), CERAMIDE [cytosol] (activates)
   CERAMIDE activates MEKK1. TGFR activates MEKK1. TNFR activates MEKK1.
- IFNG [cytosol]: level 1 if S_31 = 1 or S_41 = 1; otherwise 0
   inputs: CTL [cytosol] (activates), TH1 [cytosol] (activates)
   TH1 activates IFNG. CTL activates IFNG.
- CASP8 [cytosol]: level 1 if S_16 = 1 and not (S_5 = 1 or S_4 = 1); otherwise 0
   inputs: P21 [cytosol] (inhibits), CFLIP [cytosol] (inhibits), FADD  [cytosol] (activates)
   FADD activates CASP8. P21 inhibits CASP8. CLIP inhibits CASP8.
- PI3K [cytosol]: level 1 if S_27 = 1 and not (S_42 = 1) or S_39 = 1 and not (S_42 = 1); otherwise 0
   inputs: EP2 [cytosol] (activates), PTEN [cytosol] (inhibits), RAS [cytosol] (activates)
   EP2 activates PI3K. PTEN inhibits PI3K. RAS activates PI3K.
- TBID [cytosol]: level 1 if S_8 = 1 and not (S_18 = 1); otherwise 0
   inputs: BCL2 [cytosol] (inhibits), CASP8 [cytosol] (activates)
   CASP8 activates TBID. BCL2 inhibits TBID.
- NFKB [cytosol]: level 1 if not (S_63 = 1); otherwise 0
   inputs: IKB [cytosol] (inhibits)
   IKB inhibits NFKB.
- GSK3B [cytosol]: level 1 if not (S_28 = 1 or S_39 = 1); otherwise 0
   inputs: EP2 [cytosol] (inhibits), AKT [cytosol] (inhibits)
   EP2 inhibits GSK3B. AKT inhibits GSK3B.
- FOS [cytosol]: level 1 if S_62 = 1; otherwise 0
   inputs: ERK [cytosol] (activates)
   ERK activates FOS.
- IKK [cytosol]: level 1 if S_50 = 1 and S_51 = 1 or S_28 = 1; otherwise 0
   inputs: TNFR [cytosol] (activates), S1P [cytosol] (activates), AKT [cytosol] (activates)
   TNFR in conjunction with SIP activates IKK. AKT activates IKK.
- TREG [cytosol]: level 1 if S_23 = 1 and not (S_46 = 1) or S_60 = 1 and not (S_46 = 1); otherwise 0
   inputs: IL10 [cytosol] (activates), DC [cytosol] (activates), IL6 [cytosol] (inhibits)
   DC activates TREG. IL6 inhibits TREG. IL10 activates TREG.
- FADD  [cytosol]: level 1 if S_49 = 1 or S_50 = 1; otherwise 0
   inputs: FAS [cytosol] (activates), TNFR [cytosol] (activates)
   FAS activates FADD. TNFR activates FADD.
- COX2 [cytosol]: level 1 if S_50 = 1 and S_51 = 1; otherwise 0
   inputs: TNFR [cytosol] (activates), S1P [cytosol] (activates)
   TNFR in conjunction with S1P activates COX2.
- BCL2 [cytosol]: level 1 if S_37 = 1 and not (S_59 = 1 or S_56 = 1) or S_11 = 1 and not (S_59 = 1 or S_56 = 1); otherwise 0
   inputs: STAT3 [cytosol] (activates), P53 [cytosol] (inhibits), PP2A [cytosol] (inhibits), NFKB [cytosol] (activates)
   PP2A inhibits BCL2. NFKB activates BCL2. BCL2 inhibits P53. STAT3 activates BCL2.
- JNK [cytosol]: level 1 if S_6 = 1 or S_48 = 1; otherwise 0
   inputs: ASK1 [cytosol] (activates), MEKK1 [cytosol] (activates)
   ASK1 activates JNK. MEKK1 activates JNK.
- TNFA [cytosol]: level 1 if S_58 = 1; otherwise 0
   inputs: MAC [cytosol] (activates)
   TNFA activates macrophages.
- CASP9 [cytosol]: level 1 if S_38 = 1 and not (S_36 = 1 or S_5 = 1); otherwise 0
   inputs: IAP [cytosol] (inhibits), CYTC [cytosol] (activates), P21 [cytosol] (inhibits)
   CYTC activates CASP9. P21 inhibits CASP9. IAP inhibits CASP9.
- DC [cytosol]: level 1 if S_21 = 1 and not (S_60 = 1) or S_65 = 1 and not (S_60 = 1); otherwise 0
   inputs: IL10 [cytosol] (inhibits), TNFA [cytosol] (activates), CCL2 [cytosol] (activates)
   IL10 inhibits DC. TNFA activates DC. CCL2 activates DC.
- MOMP [cytosol]: level 1 if S_26 = 1 and not (S_18 = 1) or S_10 = 1 and not (S_18 = 1) or S_34 = 1 and not (S_18 = 1); otherwise 0
   inputs: BCL2 [cytosol] (inhibits), TBID [cytosol] (activates), BAX [cytosol] (activates), CERAMIDE [cytosol] (activates)
   BAX activates MOMP. CERAMIDE activates MOMP. TBID activates MOMP. BCL2 inhibits MOMP.
- SMASE [cytosol]: level 1 if S_59 = 1 or S_16 = 1; otherwise 0
   inputs: P53 [cytosol] (activates), FADD  [cytosol] (activates)
   P53 activates SMASE. FADD activates SMASE.
- CERAMIDE [cytosol]: level 1 if S_25 = 1 and not (S_64 = 1); otherwise 0
   inputs: SPHK1 [cytosol] (inhibits), SMASE [cytosol] (activates)
   SMASE activates CERAMIDE. SPHK1 inhibits CERAMIDE.
- RAS [cytosol]: level 1 if S_30 = 1 or S_39 = 1; otherwise 0
   inputs: EP2 [cytosol] (activates), GP130 [cytosol] (activates)
   EP2 activates RAS. GP130 activates RAS.
- AKT [cytosol]: level 1 if S_9 = 1 and not (S_56 = 1 or S_43 = 1); otherwise 0
   inputs: CASP3 [cytosol] (inhibits), PI3K [cytosol] (activates), PP2A [cytosol] (inhibits)
   PI3K activates AKT. PP2A inactivates AKT. CASP3 inhibits AKT.
- RAF [cytosol]: level 1 if S_26 = 1 or S_27 = 1; otherwise 0
   inputs: RAS [cytosol] (activates), CERAMIDE [cytosol] (activates)
   CERAMIDE activates RAF. RAS activates RAF.
- GP130 [cytosol]: level 1 if S_46 = 1; otherwise 0
   inputs: IL6 [cytosol] (activates)
   IL6 activates GP130.
- CTL [cytosol]: level 1 if S_7 = 1 and not (S_47 = 1); otherwise 0
   inputs: IFNG [cytosol] (activates), TGFB [cytosol] (inhibits)
   IFNG acivates CTL. TGFB inhibits CTL.
- TH2 [cytosol]: level 1 if S_3 = 1 and not (S_47 = 1 or S_7 = 1); otherwise 0
   inputs: IL4 [cytosol] (activates), IFNG [cytosol] (inhibits), TGFB [cytosol] (inhibits)
   TH2 cells are inhibited by IFNG. IL4 activates TH2 cells. TGFB inhibits TH2 cells.
- JUN [cytosol]: level 1 if S_55 = 1 and S_19 = 1 and not (S_12 = 1) or S_62 = 1 and S_19 = 1 and not (S_12 = 1); otherwise 0
   inputs: BCATENIN [cytosol] (activates), JNK [cytosol] (activates), GSK3B [cytosol] (inhibits), ERK [cytosol] (activates)
   ERK in conjunction with JNK activates JUN. GSK3B inhibits JUN. BCATENIN in conjunction with JNK activates JUN.
- BAX [cytosol]: level 1 if S_10 = 1 and S_56 = 1 and not (S_28 = 1) or S_59 = 1 and S_56 = 1 and not (S_28 = 1); otherwise 0
   inputs: TBID [cytosol] (activates), P53 [cytosol] (activates), PP2A [cytosol] (activates), AKT [cytosol] (inhibits)
   P53 activates BAX. PP2A activates BAX. AKT inhibits BAX. TBID activates BAX.
- SOCS [cytosol]: level 1 if S_37 = 1; otherwise 0
   inputs: STAT3 [cytosol] (activates)
   STAT3 activates SOCS.
- IAP [cytosol]: level 1 if S_11 = 1 and not (S_40 = 1) or S_37 = 1 and not (S_40 = 1); otherwise 0
   inputs: STAT3 [cytosol] (activates), SMAC [cytosol] (inhibits), NFKB [cytosol] (activates)
   NFKB activates IAP. SMAC inhibits IAP. STAT3 activates IAP.
- STAT3 [cytosol]: level 1 if S_68 = 1; otherwise 0
   inputs: JAK [cytosol] (activates)
   JAK actiavates STAT3.
- CYTC [cytosol]: level 1 if S_24 = 1; otherwise 0
   inputs: MOMP [cytosol] (activates)
   MOMP activates CYTC.
- EP2 [cytosol]: level 1 if S_66 = 1; otherwise 0
   inputs: PGE2 [cytosol] (activates)
   PGE2 activates EP2.
- SMAC [cytosol]: level 1 if S_24 = 1; otherwise 0
   inputs: MOMP [cytosol] (activates)
   MOMP activates SMAC.
- TH1 [cytosol]: level 1 if S_7 = 1 and not (S_47 = 1 or S_3 = 1 or S_60 = 1) or S_44 = 1 and not (S_47 = 1 or S_3 = 1 or S_60 = 1); otherwise 0
   inputs: IL4 [cytosol] (inhibits), IL10 [cytosol] (inhibits), IFNG [cytosol] (activates), IL12 [cytosol] (activates), TGFB [cytosol] (inhibits)
   IL12 activates TH1. TGFB inhibits TH1. TH1 is inhibited by IL10 and IL4. IFNG activates TH1.
- PTEN [cytosol]: level 1 if S_59 = 1 and not (S_11 = 1 or S_33 = 1); otherwise 0
   inputs: P53 [cytosol] (activates), JUN [cytosol] (inhibits), NFKB [cytosol] (inhibits)
   PTEN is positively regulated by P53 and negatively regulated by JUN and NFKB.
- CASP3 [cytosol]: level 1 if S_22 = 1 and not (S_36 = 1) or S_8 = 1 and not (S_36 = 1); otherwise 0
   inputs: IAP [cytosol] (inhibits), CASP9 [cytosol] (activates), CASP8 [cytosol] (activates)
   CASP9 activates CASP3. CASP8 activates CASP3. IAP inhibits CASP3.
- IL12 [cytosol]: level 1 if S_23 = 1 or S_58 = 1; otherwise 0
   inputs: DC [cytosol] (activates), MAC [cytosol] (activates)
   DC activatess IL12. MAC activates IL12.
- ROS [cytosol]: level 1 if S_50 = 1 and not (S_67 = 1); otherwise 0
   inputs: TNFR [cytosol] (activates), SOD [cytosol] (inhibits)
   TNFR activates ROS. SOD inhibits ROS production.
- IL6 [cytosol]: level 1 if S_11 = 1 or S_23 = 1 or S_58 = 1; otherwise 0
   inputs: DC [cytosol] (activates), MAC [cytosol] (activates), NFKB [cytosol] (activates)
   IL6 is activated by NFKB. IL6 is activated by MAC. IL6 is activated by DC.
- TGFB [cytosol]: level 1 if S_15 = 1; otherwise 0
   inputs: TREG [cytosol] (activates)
   TGFB is secreted by TREG.
- ASK1 [cytosol]: level 1 if S_45 = 1 and not (S_5 = 1); otherwise 0
   inputs: ROS [cytosol] (activates), P21 [cytosol] (inhibits)
   ROS activates ASK1. P21 inhibits ASK1.
- FAS [cytosol]: level 1 if S_31 = 1; otherwise 0
   inputs: CTL [cytosol] (activates)
   CTL activates FAS.
- TNFR [cytosol]: level 1 if S_21 = 1; otherwise 0
   inputs: TNFA [cytosol] (activates)
   TNFA activates TNFR.
- S1P [cytosol]: level 1 if S_64 = 1; otherwise 0
   inputs: SPHK1 [cytosol] (activates)
   SPHK1 activates S1P.
- MDM2 [cytosol]: level 1 if S_59 = 1 and S_28 = 1 and not (S_12 = 1 or S_53 = 1); otherwise 0
   inputs: ATM [cytosol] (inhibits), GSK3B [cytosol] (inhibits), P53 [cytosol] (activates), AKT [cytosol] (activates)
   ATM inhibits MDM2. P53 in conjunction with AKT activates MDM2. GSK3B inhibits MDM2.
- ATM [cytosol]: level 1 if S_45 = 1; otherwise 0
   inputs: ROS [cytosol] (activates)
   ROS activates ATM.
- Apoptosis [cytosol]: level 1 if S_43 = 1; otherwise 0
   inputs: CASP3 [cytosol] (activates)
   CASP3 activates apoptosis.
- BCATENIN [cytosol]: level 1 if not (S_20 = 1 and S_12 = 1); otherwise 0
   inputs: GSK3B [cytosol] (activates), APC [extracellular] (inhibits)
   APC with GSK3B inhibits BCATENIN.
- PP2A [cytosol]: level 1 if S_26 = 1 and not (S_28 = 1); otherwise 0
   inputs: AKT [cytosol] (inhibits), CERAMIDE [cytosol] (activates)
   CERAMIDE activates PP2A. AKt inhibits PP2A.
- SMAD [cytosol]: level 1 if S_69 = 1 and not (S_33 = 1); otherwise 0
   inputs: TGFR [cytosol] (activates), JUN [cytosol] (inhibits)
   TGFR activates SMAD. JUN inhibits SMAD.
- MAC [cytosol]: level 1 if S_7 = 1 and not (S_60 = 1) or S_65 = 1 and not (S_60 = 1); otherwise 0
   inputs: IL10 [cytosol] (inhibits), IFNG [cytosol] (activates), CCL2 [cytosol] (activates)
   IFNG activates MAC. IL10 inhibits MAC. CCL2 activates MAC.
- P53 [cytosol]: level 1 if S_53 = 1 and not (S_52 = 1) or S_42 = 1 and not (S_52 = 1) or S_19 = 1 and not (S_52 = 1); otherwise 0
   inputs: ATM [cytosol] (activates), JNK [cytosol] (activates), PTEN [cytosol] (activates), MDM2 [cytosol] (inhibits)
   PTEN activates P53. ATM activates P53. JNK activates P53. MDM2 inhibits P53.
- IL10 [cytosol]: level 1 if S_15 = 1 or S_32 = 1; otherwise 0
   inputs: TH2 [cytosol] (activates), TREG [cytosol] (activates)
   TREG activates IL10. TH2 aactivates IL10.
- Proliferation [cytosol]: level 1 if S_70 = 1 and S_13 = 1 and not (S_5 = 1 or S_43 = 1); otherwise 0
   inputs: P21 [cytosol] (inhibits), CASP3 [cytosol] (inhibits), FOS [cytosol] (activates), CYCLIND1 [cytosol] (activates)
   CYCLIND1 activates Proliferation. CASP3 inhibits Proliferation. FOS activates Proliferation. P21 inhibits Proliferation.
- ERK [cytosol]: level 1 if S_2 = 1; otherwise 0
   inputs: MEK [cytosol] (activates)
   MEK activates ERK.
- IKB [cytosol]: level 1 if not (S_14 = 1); otherwise 0
   inputs: IKK [cytosol] (inhibits)
   IKK inhibits IKB.
- SPHK1 [cytosol]: level 1 if S_50 = 1 or S_62 = 1; otherwise 0
   inputs: TNFR [cytosol] (activates), ERK [cytosol] (activates)
   TNFR and ERK activate SPHK1.
- CCL2 [cytosol]: level 1 if S_11 = 1; otherwise 0
   inputs: NFKB [cytosol] (activates)
   NFKB activates CCL2.
- PGE2 [cytosol]: level 1 if S_17 = 1; otherwise 0
   inputs: COX2 [cytosol] (activates)
   COC2 activates PGE2.
- SOD [cytosol]: level 1 if S_11 = 1 or S_37 = 1; otherwise 0
   inputs: STAT3 [cytosol] (activates), NFKB [cytosol] (activates)
   NFKB activates SOD. STAT3 activates SOD.
- JAK [cytosol]: level 1 if S_30 = 1 and not (S_35 = 1); otherwise 0
   inputs: GP130 [cytosol] (activates), SOCS [cytosol] (inhibits)
   GP130 activates JAK. SOCS inhibits JAK.
- TGFR [cytosol]: level 1 if S_47 = 1 and not (S_1 = 1); otherwise 0
   inputs: SMAD7 [cytosol] (inhibits), TGFB [cytosol] (activates)
   TGFB activates TGFR. SMAD7 inhibits TGFR.
- CYCLIND1 [cytosol]: level 1 if S_33 = 1 and not (S_12 = 1) or S_55 = 1 and not (S_12 = 1) or S_37 = 1 and not (S_12 = 1); otherwise 0
   inputs: STAT3 [cytosol] (activates), BCATENIN [cytosol] (activates), GSK3B [cytosol] (inhibits), JUN [cytosol] (activates)
   STAT3 activates CYCLIND1. GSK3B inhibits CYCLIND1. BCATENIN activates CYCLIND1. JUN activates CYCLIND1.